L-Ascorbate 6-phosphate (cpd14905) in ModelSEED biochemistry

formula C6H6O9P, charge -3, mass 254.0; SMILES O=C1OC([C@@H](O)COP(=O)([O-])[O-])C([O-])=C1O; InChIKey KIENGQUGHPTFGC-SZSCBOSDSA-K

Synonyms: L-ascorbate-6-phosphate

KEGG C16186; MetaCyc L-ASCORBATE-6-PHOSPHATE; BiGG ascb6p

Formed in:
- L-Ascorbate + Protein N-pros-phosphohistidine <=> Protein histidine + L-Ascorbate 6-phosphate (rxn07486, EC 2.7.1.69)
- L-Ascorbate [outside] + Phosphoenolpyruvate [inside] => Pyruvate [inside] + L-Ascorbate 6-phosphate [inside] (rxn08158)
- L-Ascorbate [outside] + H+ [inside] + PTSH-PHOSPHORYLATED [inside] <=> L-Ascorbate 6-phosphate [inside] + Protein-Histidines [inside] (rxn44919, EC 2.7.1.194)
Consumed in:
- H2O + L-Ascorbate 6-phosphate <=> 3-keto-L-gulonate-6-phosphate (rxn07492, EC 3.1.1.-)
- L-Ascorbate 6-phosphate + G7854-MONOMER <=> MONOMER0-2162 (rxn28656)